Organism: Ocimum basilicum (Sweet basil)

Member: Gamma-cadinene synthase, gene CDS, UniProt Q5SBP5, EC 4.2.3.92
  (2E,6E)-farnesyl diphosphate = (+)-gamma-cadinene + diphosphate [RHEA:31827] PMID:15516500
  Cofactors: Mg(2+), Mn(2+)
Member: (-)-endo-fenchol synthase, chloroplastic, gene FES, UniProt Q5SBP2, EC 4.2.3.10
  (2E)-geranyl diphosphate + H2O = (1S,2S,4R)-endo-fenchol + diphosphate [RHEA:20565] PMID:15516500
  Cofactors: Mg(2+), Mn(2+)
  Location: Plastid, chloroplast
Member: Germacrene-D synthase, gene GDS, UniProt Q5SBP6, EC 4.2.3.75
  (2E,6E)-farnesyl diphosphate = (-)-germacrene D + diphosphate [RHEA:12016] PMID:15516500
  Cofactors: Mg(2+), Mn(2+)
  Function: Sesquiterpene synthase that catalyzes the formation of germacrene D from trans,trans-farnesyl diphosphate (FPP).
Member: Geraniol synthase, chloroplastic, gene GES, UniProt Q6USK1, EC 3.1.7.11
  (2E)-geranyl diphosphate + H2O = (2E)-geraniol + diphosphate [RHEA:32679] PMID:14657409
  Cofactors: Mn(2+)
  Location: Plastid, chloroplast
Member: R-linalool synthase, chloroplastic, gene LIS, UniProt Q5SBP3, EC 4.2.3.26
  (2E)-geranyl diphosphate + H2O = (R)-linalool + diphosphate [RHEA:15809] PMID:15516500
  Cofactors: Mg(2+), Mn(2+)
  Location: Plastid, chloroplast
Member: Beta-myrcene synthase, chloroplastic, gene MYS, UniProt Q5SBP1, EC 4.2.3.15
  (2E)-geranyl diphosphate = beta-myrcene + diphosphate [RHEA:16965] PMID:15516500
  Cofactors: Mg(2+), Mn(2+)
  Location: Plastid, chloroplast
  Function: Monoterpene synthase that catalyzes the formation of beta-myrcene from geranyl diphosphate.
Member: Selinene synthase, gene SES, UniProt Q5SBP7, EC 4.2.3.198
  (2E,6E)-farnesyl diphosphate = (+)-beta-selinene + diphosphate [RHEA:29483] PMID:15516500
  (2E,6E)-farnesyl diphosphate = alpha-selinene + diphosphate [RHEA:47052] PMID:15516500
  Cofactors: Mg(2+), Mn(2+)
  Function: Sesquiterpene synthase that catalyzes the formation of alpha- and beta-selinene from trans,trans-farnesyl diphosphate (FPP). Also produces some nerolidol.
Member: Terpinolene synthase, chloroplastic, gene TES, UniProt Q5SBP0, EC 4.2.3.113
  (2E)-geranyl diphosphate = terpinolene + diphosphate [RHEA:25500] PMID:15516500
  Cofactors: Mg(2+), Mn(2+)
  Location: Plastid, chloroplast
Member: Alpha-zingiberene synthase, gene ZIS, UniProt Q5SBP4, EC 4.2.3.65
  (2E,6E)-farnesyl diphosphate = alpha-zingiberene + diphosphate [RHEA:28643] PMID:15516500
  Cofactors: Mg(2+), Mn(2+)
  Function: Sesquiterpene synthase that catalyzes the formation of alpha-zingiberene and other sesquiterpenes from trans,trans-farnesyl diphosphate (FPP). May have an additional monoterpene synthase activity.

Pathway: terpenoid biosynthesis (secondary metabolite biosynthesis) in Ocimum basilicum (Sweet basil).
